Regulator: IMPDH1
Type: protein
Organism: Homo sapiens
Identifier: P20839
Protein name: Inosine-5'-monophosphate dehydrogenase 1

Targets:
1. IMPDH1 up-regulates the quantity of 5'-xanthylic acid (small molecule) by chemical modification. PMID 19480389
2. IMPDH1 down-regulates the quantity of IMP (small molecule) by chemical modification. PMID 19480389